Benzene hexachloride (cpd03999) in ModelSEED biochemistry

formula C6H6Cl6, charge 0, mass 288.0; SMILES Cl[C@H]1[C@H](Cl)[C@@H](Cl)[C@@H](Cl)[C@H](Cl)[C@H]1Cl; InChIKey JLYXXMFPNIAWKQ-GNIYUCBRSA-N

Synonyms: (1alpha,2alpha,3beta,4alpha,5alpha,6beta)-1,2,3,4,5,6-hexachlorocyclohexane; (1r,2R,3S,4r,5R,6S)-1,2,3,4,5,6-hexachlorocyclohexane; (1r,2c,3t,4c,5c,6t)-1,2,3,4,5,6-hexachlorocyclohexane; 1,2,3,4,5,6-Hexachlorocyclohexane; BHC; Kwell; Lindan; Lindane

KEGG C07075, C18738; MetaCyc BETA-HCH, CPD-21372, GAMMA-HCH; ChEBI 32888

Consumed in:
- Benzene hexachloride <=> H+ + Cl- + gamma-Pentachlorocyclohexene (rxn03687, EC 4.5.1.-)
- H2O + Benzene hexachloride <=> H+ + Cl- + 2,3,4,5,6-pentachlorocyclohexanol (rxn41628, EC 3.8.1.5)